RHEA:51924: menaquinone-9beta-reductase

Enzyme classification: EC 1.3.99.38, menaquinone-9beta-reductase
Equation: menaquinone-9 + AH2 = beta-dihydromenaquinone-9 + A
Left side:
- menaquinone-9: CHEBI:44147; formula C56H80O2, charge 0; SMILES CC(C)=CCC/C(C)=C/CC/C(C)=C/CC/C(C)=C/CC/C(C)=C/CC/C(C)=C/CC/C(C)=C/CC/C(C)=C/CC/C(C)=C/CC1=C(C)C(=O)c2ccccc2C1=O
- AH2 [hydrogen donor]: CHEBI:17499; formula H2R, charge 0; SMILES [H]*[H]
Right side:
- beta-dihydromenaquinone-9 [β-dihydromenaquinone-9]: CHEBI:134607; formula C56H82O2, charge 0; SMILES CC(C)=CCC/C(C)=C/CC/C(C)=C/CC/C(C)=C/CC/C(C)=C/CC/C(C)=C/CC/C(C)=C/CCC(C)CCC/C(C)=C/CC1=C(C)C(=O)c2ccccc2C1=O
- A [hydrogen acceptor]: CHEBI:13193; formula R, charge 0; SMILES *
Reaction SMILES (left to right): CC(C)=CCC/C(C)=C/CC/C(C)=C/CC/C(C)=C/CC/C(C)=C/CC/C(C)=C/CC/C(C)=C/CC/C(C)=C/CC/C(C)=C/C/C1=C(\C)C(=O)C2=CC=CC=C2C1=O.[H]*[H]>>CC(C)=CCC/C(C)=C/CC/C(C)=C/CC/C(C)=C/CC/C(C)=C/CC/C(C)=C/CC/C(C)=C/CCC(C)CCC/C(C)=C/C/C1=C(\C)C(=O)C2=CC=CC=C2C1=O.*
Status: approved, chemically balanced.
Cross-references: MetaCyc RXN-16868; KEGG R11654

Enzymes curated in Swiss-Prot (3 proteins, 3 organisms):
- Mycobacterium tuberculosis (strain ATCC 25618 / H37Rv): menJ, Menaquinone reductase (P9WNY9; experimental; PMID:26436137)
- Mycolicibacterium smegmatis (strain ATCC 700084 / mc(2)155) (Mycobacterium smegmatis): menJ, Menaquinone reductase (A0QRI8; experimental; PMID:26436137)
- Mycobacterium tuberculosis (strain CDC 1551 / Oshkosh): menJ, Menaquinone reductase (P9WNY8; by similarity)

Literature: PMID:26436137
